# 4-Bromocatechol <=> 4-Bromo-3,5-cyclohexadiene-1,2-dione
KEGG reaction R07077

Equation:
4-Bromocatechol <=> 4-Bromo-3,5-cyclohexadiene-1,2-dione

Compounds:
4-Bromocatechol (C14843, C6H5BrO2)
4-Bromo-3,5-cyclohexadiene-1,2-dione (C14846, C6H3BrO2)

Substrate-product pairs:
4-Bromocatechol / 4-Bromo-3,5-cyclohexadiene-1,2-dione (RC00180)

Pathways:
Metabolism of xenobiotics by cytochrome P450 (map00980)

Comment:
unclear reaction
